Pathogenesis of diabetes and its complications, reflecting where CCN proteins may take part
Regulation and bioactivity of the CCN family of genes and proteins in obesity and diabetes. Stephen M. Twigg. J Cell Commun Signal. 2018 Mar;12(1):359-368. PMC5842210, F1

Pathogenesis of diabetes and its complications, reflecting where CCN proteins may take part. An overview of a schematic linear pathway by which obesity may lead to diabetes mellitus, and subsequently, diabetes complications. The article refers sequentially to this figure and the potential role of CCNs at each step of the disease pathway. The CCNs currently implicated in affecting this pathogenesis and being dysregulated at various points, are indicated at the right of the figure; explanatory detail addressing promotion or protection by the respective CCN, is provided in the article text

Possible Homo sapiens genes, matched automatically to the figure's text: CCN3, CCN2, CCN5, CCN1
